OptFlux repository model iWV1314: Drain reactions (Acids)
Organism: an organism that the file does not name
19 reactions.

Boundary reactions, cytosol, leaves the system: (S)-malate_C4H6O5; 2-oxoglutarate_C5H6O5; citrate_C6H8O7; fumarate_C4H4O4; isocitrate_C6H8O7; itaconate_C5H6O4; oxalate_C2H2O4; tartrate_C4H5O6; propionate_C3H6O2; formate_CH2O2; D-galactonate_C6H12O7; succinate_C4H6O4; acetate_C2H4O2; oxaloacetate_C4H4O5; pyruvate_C3H4O3; (R)-lactate_C3H6O3; (S)-lactate_C3H6O3; D-galacturonate_C6H10O7; D-gluconate_C6H12O7.